Relations of Homo sapiens MIR2682 in Comparative Toxicogenomics Database, through Pathway Commons

MIR2682 is affected by paraquat [PMID 28619522].